MNXR117439: digalactosyldiacylglycerol synthase

Reaction: UDP (MNXM1102128) + H(+) (MNXM1) + an alpha,beta-digalactosyldiacylglycerol (MNXM741644) = UDP-alpha-D-galactose (MNXM1104754) + a 1,2-diacyl-3-O-(beta-D-galactopyranosyl)-sn-glycerol (MNXM741361)
Mass and charge balanced.
Compounds:
- UDP (MNXM1102128; chebi:58223), C9H11N2O12P2, charge -3, SMILES O=C1C=CN([C@@H]2O[C@H](COP(=O)([O-])OP(=O)([O-])[O-])[C@@H](O)[C@H]2O)C(=O)N1
- H(+) (MNXM1; mnx:PROTON), H, charge 1, SMILES [H+]
- an alpha,beta-digalactosyldiacylglycerol (MNXM741644; metacycM:Galactosyl-galactosyl-diacyl-glycerols), C17H26O15*2, charge 0, SMILES [*]C(=O)OC[C@H](CO[C@@H]1O[C@H](CO[C@H]2O[C@H](CO)[C@H](O)[C@H](O)[C@H]2O)[C@H](O)[C@H](O)[C@H]1O)OC([*])=O
- UDP-alpha-D-galactose (MNXM1104754; chebi:66914), C15H22N2O17P2, charge -2, SMILES O=C1C=CN([C@@H]2O[C@H](COP(=O)([O-])OP(=O)([O-])O[C@H]3O[C@H](CO)[C@H](O)[C@H](O)[C@H]3O)[C@@H](O)[C@H]2O)C(=O)N1
- a 1,2-diacyl-3-O-(beta-D-galactopyranosyl)-sn-glycerol (MNXM741361; metacycM:D-Galactosyl-12-diacyl-glycerols), C11H16O10*2, charge 0, SMILES [*]C(=O)OC[C@H](CO[C@@H]1O[C@H](CO)[C@H](O)[C@H](O)[C@H]1O)OC([*])=O
EC numbers: 2.4.1.241 (digalactosyldiacylglycerol synthase)

The same reaction in each source database:
- MetaCyc RXN-1225: UDP-alpha-D-galactose + a 1,2-diacyl-3-O-(beta-D-galactopyranosyl)-sn-glycerol => an alpha,beta-digalactosyldiacylglycerol + UDP + H+
